Organism: Escherichia coli K-12
Assembly: Heteropentamer

Components:
xylH (Xylose transport system permease protein XylH, UniProt P0AGI4), 2 copies
xylF (D-xylose-binding periplasmic protein, UniProt P37387), 1 copy
xylG (Xylose import ATP-binding protein XylG, UniProt P37388), 2 copies

Ligands: Xylose (CHEBI:18222)
EC: 7.5.2.10
Rhea reactions: RHEA:29899
Evidence: biological system reconstruction evidence based on inference from background scientific knowledge used in manual assertion (ECO:0005547)
References: PMID 18634750, PMID 26527647

Complex: Xylose ABC transporter complex
Complex Portal accession: CPX-4388

High affinity D-xylose transporter. Member of the ATP-binding cassette (ABC) superfamily of transporters, prokaryote-type (PK-type) subfamily. May also transport D-ribose.

Properties: ATP-binding cassette (ABC) transporters are integral membrane proteins that actively transport molecules across the lipid membrane against a concentration gradient, using the energy derived from the hydrolysis of ATP. ABC transporters are composed of two transmembrane domains (TMDs) which are the integral membrane proteins and two nucleotide binding domain (NBDs) proteins associated with the TMDs on one side of the membrane. The TMDs form the transport channel and consist of several membrane-spanning alpha-helices. The NBDs bind and hydrolyse ATP. ATP binding induces conformational changes in the NBDs, forcing them into closer contact and forming the characteristic nucleotide sandwich dimer. This then causes a conformational change in the TMDs which results in the opening of the transport channel. The PK-type ABC transporters are importers that require additional periplasmic binding proteins to recruit substrates from the extracellular space and deliver them to the core transporter. Typically each component in PK-type ABC transporters is a separate protein, arising from an individual gene in an operon coding for the complete transporter.

Gene Ontology: ATP binding (GO:0005524); ATPase activity (GO:0016887); D-xylose transmembrane transport (GO:0015753); ATP-binding cassette (ABC) transporter complex, substrate-binding subunit-containing (GO:0055052); xylose binding (GO:0033222); membrane (GO:0016020)